Reaction class: C1x-C2x:*-*:C1x+C1y-C1x+C2y; C1y-C2y:*-*:C1x+C1z+C2y-C2x+C1z+C2y
KEGG reaction class RC01441 (atom-type changes at the reaction centre, the different atoms and the matched atoms)

## Substrate-product pairs
* 14-Demethyllanosterol / 4,4-Dimethyl-5alpha-cholesta-8,14,24-trien-3beta-ol
* 4alpha-Methyl-5alpha-ergosta-8,14,24(28)-trien-3beta-ol / 4alpha-Methylfecosterol

## Reactions
* 14-Demethyllanosterol + NADP+ <=> 4,4-Dimethyl-5alpha-cholesta-8,14,24-trien-3beta-ol + NADPH + H+ (R05639)
* 4alpha-Methyl-5alpha-ergosta-8,14,24(28)-trien-3beta-ol + NADPH + H+ <=> 4alpha-Methylfecosterol + NADP+ (R07483)

## Pathways
* Steroid biosynthesis (rn00100)
* Metabolic pathways (rn01100)
* Biosynthesis of secondary metabolites (rn01110)

## Orthologs
* Delta14-sterol reductase [EC:1.3.1.70] (K00222)
* Delta14-sterol reductase (lamin-B receptor) [EC:1.3.1.70] (K19532)
